Reaction: D-Glucose + Tetrachloro-1,4-benzoquinone <-> 2-Dehydro-D-glucose + Tetrachlorohydroquinone (SABIO-RK)

Trametes ochracea: pyranose oxidase (EC 1.1.3.10), p2o (Q7ZA32). Source: Purification and characterization of pyranose oxidase from the white rot fungus Trametes multicolor (PMID 11472941).
  - D-Glucose + Tetrachloro-1,4-benzoquinone => Tetrachlorohydroquinone + 2-Dehydro-D-glucose; tissue mycelium; rate law Michaelis-Menten; recombinant; pH 6.5, 30 °C; Km(Tetrachloro-1,4-benzoquinone) 8.8e-05 M, Vmax 0.002833 mol s^-1 g^-1, kcat 750 s^-1, concentration(D-Glucose) 0.1 M, kcat/Km(Tetrachloro-1,4-benzoquinone) 8.6e+06 M^-1 s^-1